A KEGG reference pathway (all organisms)

## Interactions and regulation
  Key: -> activation, -| inhibition, => induced expression, =| repressed expression, --- binding, -+- dissociation, ..> indirect effect, -/- lost interaction, ... state change.
  Estradiol-17beta --- ESR1/ESR2
  Estradiol-17beta -> GPER1
  GPER1 -> GNAS
  GNAS -> SRC; ADCY1 group (ADCY1, ADCY2, ADCY3, ADCY4, ADCY5, ADCY6, ADCY7, ADCY8, ADCY9)
  SRC -> MMP2/MMP9
  MMP2/MMP9 -> HBEGF
  HBEGF -> HBEGF
  HBEGF -> EGFR
  EGFR -> SHC1 group (SHC1, SHC2, SHC3, SHC4); PIK3CA_B_D/PIK3R1_2_3
  SHC1 group -> GRB2
  GRB2 -> SOS
  SOS -> HRAS/KRAS/NRAS
  HRAS/KRAS/NRAS -> RAF1
  RAF1 -> MAP2K1/MAP2K2
  MAP2K1/MAP2K2 -> ERK
  ERK -> ESR1/ESR2; CREB1 group (CREB1, ATF2, ATF4, CREB3, CREB5, ATF6B) (phosphorylation)
  ESR1/ESR2 --- FOS/JUN/SP1
  PIK3CA_B_D/PIK3R1_2_3 -> AKT (indirect effect)
  ADCY1 group -> 3',5'-Cyclic AMP
  3',5'-Cyclic AMP -> PKA
  PKA -| RAF1
  the complex of NCOA1/NCOA2/NCOA3 + ESR1/ESR2 => BCL2; EBAG9; KRT1; CTSD; TFF1; PGR; GREB1
  the complex of NCOA1/NCOA2/NCOA3 + ESR1/ESR2 => TFF1; PGR; TGFA; RARA
  POMC -> OPRM1
  OPRM1 -> GNAI/GNAO
  GNAI/GNAO -> KCNJ3 group (KCNJ3, KCNJ6, KCNJ9, KCNJ5)
  4-Aminobutanoate -> GABBR
  GABBR -> GNAI/GNAO
  GRM1 -> GNAQ
  GNAQ -> PLCB
  PLCB -> Diacylglycerol; D-myo-Inositol 1,4,5-trisphosphate
  D-myo-Inositol 1,4,5-trisphosphate -> ITPR1/ITPR2/ITPR3
  Diacylglycerol -> PRKCD
  PRKCD -> ADCY1 group
  PKA -| KCNJ3 group
  PKA -> CREB1 group (phosphorylation)
  Calcium cation -> CALM
  CALM -> NOS3
  NOS3 -> Nitric oxide
  Nitric oxide -> CREB1 group
  Estradiol-17beta -> ESR1/ESR2
  ESR1/ESR2 -> SRC
  SRC -> PIK3CA_B_D/PIK3R1_2_3; HRAS/KRAS/NRAS
  AKT -> NOS3

## Orthologs on the map
  phosphatidylinositol-4,5-bisphosphate 3-kinase catalytic subunit alpha/beta/delta (PIK3CA_B_D, K00922) [EC 2.7.1.153]: human PIK3CA, PIK3CB, PIK3CD, PIK3CG
  cathepsin D (CTSD, K01379) [EC 3.4.23.5]: human CTSD
  matrix metalloproteinase-2 (gelatinase A) (MMP2, K01398) [EC 3.4.24.24]: human MMP2
  matrix metalloproteinase-9 (gelatinase B) (MMP9, K01403) [EC 3.4.24.35]: human MMP9
  apoptosis regulator Bcl-2 (BCL2, K02161): human BCL2
  calmodulin (CALM, K02183): human CALML6, CALML5, CALM1, CALM2, CALM3, CALML3, CALML4; budding yeast CMD1
  phosphoinositide-3-kinase regulatory subunit alpha/beta/delta (PIK3R1_2_3, K02649): human P3R3URF-PIK3R3, PIK3R5, PIK3R1, PIK3R2, PIK3R3
  GTPase HRas (HRAS, K02833): human HRAS
  son of sevenless (SOS, K03099): human SOS1, SOS2; budding yeast CDC25
  heat shock 70kDa protein 1/6/8 (HSPA1_6_8, K03283): human HSPA1A, HSPA1B, HSPA1L, HSPA2, HSPA6, HSPA8; budding yeast SSA1, SSA3, SSB1, SSA4, SSA2, SSB2
  molecular chaperone HtpG (HSP90A, htpG, K04079): human HSP90AA1, HSP90AB1; budding yeast HSC82, HSP82; E. coli htpG
  mu-type opioid receptor (OPRM1, K04215): human OPRM1
  G-protein coupled estrogen receptor 1 (GPER1, GPR30, K04246): human GPER1
  protein kinase A (PKA, K04345) [EC 2.7.11.11]: human PRKACA, PRKACB, PRKACG, PRKX; budding yeast TPK1, TPK3, TPK2
  epidermal growth factor receptor (EGFR, ERBB1, K04361) [EC 2.7.10.1]: human EGFR
  growth factor receptor-bound protein 2 (GRB2, K04364): human GRB2
  RAF proto-oncogene serine/threonine-protein kinase (RAF1, K04366) [EC 2.7.11.1]: human RAF1
  mitogen-activated protein kinase kinase 1 (MAP2K1, MEK1, K04368) [EC 2.7.12.2]: human MAP2K1
  mitogen-activated protein kinase kinase 2 (MAP2K2, MEK2, K04369) [EC 2.7.12.2]: human MAP2K2
  mitogen-activated protein kinase 1/3 (ERK, MAPK1_3, K04371) [EC 2.7.11.24]: human MAPK1, MAPK3; budding yeast FUS3, KSS1
  cyclic AMP-dependent transcription factor ATF-4 (ATF4, CREB2, K04374): human ATF4
  proto-oncogene protein c-fos (FOS, K04379): human FOS
  transcription factor AP-1 (JUN, K04448): human JUN
  cyclic AMP-dependent transcription factor ATF-2 (ATF2, CREBP1, K04450): human ATF2
  RAC serine/threonine-protein kinase (AKT, K04456) [EC 2.7.11.1]: human AKT3, AKT1, AKT2
  guanine nucleotide-binding protein G(o) subunit alpha (GNAO, G-ALPHA-O, K04534): human GNAO1
  metabotropic glutamate receptor 1 (GRM1, K04603): human GRM1
  gamma-aminobutyric acid type B receptor (GABBR, K04615): human GABBR1, GABBR2
  guanine nucleotide-binding protein G(i) subunit alpha (GNAI, K04630): human GNAI1, GNAI2, GNAI3; budding yeast GPA2
  guanine nucleotide-binding protein G(s) subunit alpha (GNAS, K04632): human GNAS
  guanine nucleotide-binding protein G(q) subunit alpha (GNAQ, K04634): human GNAQ
  transcription factor Sp1 (SP1, K04684): human SP1
  inositol 1,4,5-triphosphate receptor type 1 (ITPR1, K04958): human ITPR1
  inositol 1,4,5-triphosphate receptor type 2 (ITPR2, K04959): human ITPR2
  inositol 1,4,5-triphosphate receptor type 3 (ITPR3, K04960): human ITPR3
  potassium inwardly-rectifying channel subfamily J member 3 (KCNJ3, KIR3.1, K04997): human KCNJ3
  potassium inwardly-rectifying channel subfamily J member 5 (KCNJ5, KIR3.4, K04999): human KCNJ5
  potassium inwardly-rectifying channel subfamily J member 6 (KCNJ6, KIR3.2, K05000): human KCNJ6
  potassium inwardly-rectifying channel subfamily J member 9 (KCNJ9, KIR3.3, K05002): human KCNJ9
  proopiomelanocortin (POMC, K05228): human POMC
  tyrosine-protein kinase Src (SRC, K05704) [EC 2.7.10.2]: human SRC
  phosphatidylinositol phospholipase C, beta (PLCB, K05858) [EC 3.1.4.11]: human PLCB1, PLCB2, PLCB3, PLCB4
  cyclic AMP-responsive element-binding protein 1 (CREB1, K05870): human CREB1
  novel protein kinase C delta type (PRKCD, K06068) [EC 2.7.11.13]: human PRKCD, PRKCE, PRKCH, PRKCQ
  SHC-transforming protein 1 (SHC1, K06279): human SHC2, SHC4, SHC3, SHC1
  type I keratin, acidic (KRT1, K07604): human 100653049, KRT40, KRT25, KRT28, KRT24, KRT23, KRT27, KRT26, KRT9, KRT10, KRT12, KRT13, KRT14, KRT15, KRT16, KRT17, KRT18, KRT19, KRT31, KRT32, KRT33A, KRT33B, KRT34, KRT35, KRT39, KRT20, KRT38, KRT37, KRT36
  GTPase KRas (KRAS, KRAS2, K07827): human KRAS; budding yeast RAS2, RAS1
  GTPase NRas (NRAS, K07828): human NRAS
  adenylate cyclase 1 (ADCY1, K08041) [EC 4.6.1.1]: human ADCY1
  adenylate cyclase 2 (ADCY2, K08042) [EC 4.6.1.1]: human ADCY2
  adenylate cyclase 3 (ADCY3, K08043) [EC 4.6.1.1]: human ADCY3
  adenylate cyclase 4 (ADCY4, K08044) [EC 4.6.1.1]: human ADCY4
  adenylate cyclase 5 (ADCY5, K08045) [EC 4.6.1.1]: human ADCY5
  adenylate cyclase 6 (ADCY6, K08046) [EC 4.6.1.1]: human ADCY6
  adenylate cyclase 7 (ADCY7, K08047) [EC 4.6.1.1]: human ADCY7
  adenylate cyclase 8 (ADCY8, K08048) [EC 4.6.1.1]: human ADCY8
  adenylate cyclase 9 (ADCY9, K08049) [EC 4.6.1.1]: human ADCY9
  heparin-binding EGF-like growth factor (HBEGF, K08523): human HBEGF
  retinoic acid receptor alpha (RARA, NR1B1, K08527): human RARA
  estrogen receptor alpha (ESR1, NR3A1, K08550): human ESR1
  estrogen receptor beta (ESR2, NR3A2, K08551): human ESR2
  progesterone receptor (PGR, NR3C3, K08556): human PGR
  transforming growth factor, alpha (TGFA, K08774): human TGFA
  cyclic AMP-responsive element-binding protein 5 (CREB5, CREBPA, K09047): human CREB5
  cyclic AMP-responsive element-binding protein 3 (CREB3, K09048): human CREB3, CREB3L4, CREB3L2, CREB3L3, CREB3L1
  cyclic AMP-dependent transcription factor ATF-6 beta (ATF6B, CREBL1, K09049): human ATF6B
  nuclear receptor coactivator 1 (NCOA1, SRC1, K09101) [EC 2.3.1.48]: human NCOA1
  heat shock protein 90kDa beta (HSP90B, TRA1, K09487): human HSP90B1
  FK506-binding protein 4/5 (FKBP4_5, K09571) [EC 5.2.1.8]: human FKBP4, FKBP5
  nuclear receptor coactivator 2 (NCOA2, TIF2, K11255): human NCOA2
  nuclear receptor coactivator 3 (NCOA3, ACTR, K11256) [EC 2.3.1.48]: human NCOA3
  nitric-oxide synthase, endothelial (NOS3, K13242) [EC 1.14.13.39]: human NOS3
  SHC-transforming protein 2 (SHC2, K17447): human SHC2
  SHC-transforming protein 3 (SHC3, K17448): human SHC3
  SHC-transforming protein 4 (SHC4, K17449): human SHC4
  estrogen receptor-binding fragment-associated gene 9 protein (EBAG9, K22455): human EBAG9
  trefoil factor 1 (TFF1, K22456): human TFF1
  growth regulating estrogen receptor binding 1 (GREB1, K27477): human GREB1

## Compounds
  Calcium cation (C00076)
  Diacylglycerol (C00165)
  Potassium cation (C00238)
  4-Aminobutanoate (C00334)
  Nitric oxide (C00533)
  3',5'-Cyclic AMP (C00575)
  Estradiol-17beta (C00951)
  D-myo-Inositol 1,4,5-trisphosphate (C01245)

Name of this pathway: Estrogen signaling pathway
KEGG reference pathway map04915
Class: Organismal Systems > Endocrine system

Estrogens are steroid hormones that regulate a plethora of physiological processes in mammals, including reproduction, cardiovascular protection, bone integrity, cellular homeostasis, and behavior. Estrogen mediates its cellular actions through two signaling pathways classified as "nuclear-initiated steroid signaling" and "membrane-initiated steroid signaling". In the "nuclear" pathway, estrogen binds either ERalpha or ERbeta, which in turn translocates to the nucleus, binds DNA at ERE elements and activates the expression of ERE-dependent genes. In "membrane" pathway, Estrogen can exert its actions through a subpopulation of ER at the plasma membrane (mER) or novel G-protein coupled E2 receptors (GPER). Upon activation of these receptors various signaling pathways (i.e. Ca2+, cAMP, protein kinase cascades) are rapidly activated and ultimately influence downstream transcription factors.

## Network elements (human)
  Nuclear-initiated estrogen signaling pathway (N00286)
  E2-ER-RAS-ERK signaling pathway (N01351)

## Related pathways
  MAPK signaling pathway (map04010)
  Calcium signaling pathway (map04020)
  PI3K-Akt signaling pathway (map04151)
  Vascular smooth muscle contraction (map04270)
  GABAergic synapse (map04727)
  Ovarian steroidogenesis (map04913)

## Cross-references
  GO: 0030520

## References
  Zhang D and Trudeau VL. Integration of membrane and nuclear estrogen receptor signaling. Comp Biochem Physiol A Mol Integr Physiol 144:306-15 (2006) doi:10.1016/j.cbpa.2006.01.025
  Roepke TA et al. Cross-talk between membrane-initiated and nuclear-initiated oestrogen signalling in the hypothalamus. J Neuroendocrinol 21:263-70 (2009) doi:10.1111/j.1365-2826.2009.01846.x
  McCarthy MM. The two faces of estradiol: effects on the developing brain. Neuroscientist 15:599-610 (2009) doi:10.1177/1073858409340924
  Kelly MJ and Ronnekleiv OK. Membrane-initiated estrogen signaling in hypothalamic neurons. Mol Cell Endocrinol 290:14-23 (2008) doi:10.1016/j.mce.2008.04.014
  Kelly MJ et al. Estrogen signaling in the hypothalamus. Vitam Horm 71:123-45 (2005) doi:10.1016/S0083-6729(05)71005-0
  Raz L et al. Rapid estrogen signaling in the brain. Neurosignals 16:140-53 (2008) doi:10.1159/000111559
  Malyala A et al. Estrogen modulation of hypothalamic neurons: activation of multiple signaling pathways and gene expression changes. Steroids 70:397-406 (2005) doi:10.1016/j.steroids.2005.03.004
  Qiu J et al. Rapid signaling of estrogen in hypothalamic neurons involves a novel G-protein-coupled estrogen receptor that activates protein kinase C. J Neurosci 23:9529-40 (2003) doi:10.1523/JNEUROSCI.23-29-09529.2003
  Kelly MJ et al. Estrogen modulation of G-protein-coupled receptor activation of potassium channels in the central nervous system. Ann N Y Acad Sci 1007:6-16 (2003) doi:10.1196/annals.1286.001
  Meyer MR et al. Non-genomic regulation of vascular cell function and growth by estrogen. Mol Cell Endocrinol 308:9-16 (2009) doi:10.1016/j.mce.2009.03.009
  do Nascimento GR et al. Research into Specific Modulators of Vascular Sex Hormone Receptors in the Management of Postmenopausal Cardiovascular Disease. Curr Hypertens Rev 5:283-306 (2009) doi:10.2174/157340209789587717
  Bjornstrom L and Sjoberg M. Mechanisms of estrogen receptor signaling: convergence of genomic and nongenomic actions on target genes. Mol Endocrinol 19:833-42 (2005) doi:10.1210/me.2004-0486
  Manavathi B and Kumar R. Steering estrogen signals from the plasma membrane to the nucleus: two sides of the coin. J Cell Physiol 207:594-604 (2006) doi:10.1002/jcp.20551
  Prossnitz ER and Barton M. The G-protein-coupled estrogen receptor GPER in health and disease. Nat Rev Endocrinol 7:715-26 (2011) doi:10.1038/nrendo.2011.122
  Meyer MR et al. The G protein-coupled estrogen receptor GPER/GPR30 as a regulator of cardiovascular function. Vascul Pharmacol 55:17-25 (2011) doi:10.1016/j.vph.2011.06.003
  Maggiolini M and Picard D. The unfolding stories of GPR30, a new membrane-bound estrogen receptor. J Endocrinol 204:105-14 (2010) doi:10.1677/JOE-09-0242
  Prossnitz ER and Maggiolini M. Mechanisms of estrogen signaling and gene expression via GPR30. Mol Cell Endocrinol 308:32-8 (2009) doi:10.1016/j.mce.2009.03.026
  Kelly MJ et al. Rapid effects of estrogen on G protein-coupled receptor activation of potassium channels in the central nervous system (CNS). J Steroid Biochem Mol Biol 83:187-93 (2002) doi:10.1016/S0960-0760(02)00249-2
  Paech K et al. Differential ligand activation of estrogen receptors ERalpha and ERbeta at AP1 sites. Science 277:1508-10 (1997) PMID:9278514
  Razandi M et al. Proximal events in signaling by plasma membrane estrogen receptors. J Biol Chem 278:2701-12 (2003) doi:10.1074/jbc.M205692200
  Roepke TA et al. Genes associated with membrane-initiated signaling of estrogen and energy homeostasis. Endocrinology 149:6113-24 (2008) doi:10.1210/en.2008-0769
  Thomas C and Gustafsson JA. The different roles of ER subtypes in cancer biology and therapy. Nat Rev Cancer 11:597-608 (2011) doi:10.1038/nrc3093
  PubMed ids linked to this entry: 12421825, 12650715, 14573532, 14993035, 15695368, 15862823, 16112267, 16270355, 16516516, 18253054, 18538919, 18755790, 19187465, 19464786, 19549587, 19700741, 19767412, 20694192, 21742056, 21779010, 21844907, 9278514
